Curated chemical-gene interactions, Comparative Toxicogenomics Database
Organism: Danio rerio

Interactions in context:
- the compound inhibits the reaction [Rosmarinic Acid inhibits the reaction [1-Methyl-4-phenyl-1,2,3,6-tetrahydropyridine results in decreased phosphorylation of AKT1 protein]] (PMID 32147576)
- the compound inhibits the reaction [Rosmarinic Acid inhibits the reaction [1-Methyl-4-phenyl-1,2,3,6-tetrahydropyridine results in decreased expression of GCLC protein]] (PMID 32147576)
- the compound inhibits the reaction [Rosmarinic Acid inhibits the reaction [1-Methyl-4-phenyl-1,2,3,6-tetrahydropyridine results in decreased expression of GCLM protein]] (PMID 32147576)
- the compound inhibits the reaction [Rosmarinic Acid inhibits the reaction [1-Methyl-4-phenyl-1,2,3,6-tetrahydropyridine results in decreased expression of HMOX1 protein]] (PMID 32147576)
- the compound inhibits the reaction [Rosmarinic Acid inhibits the reaction [1-Methyl-4-phenyl-1,2,3,6-tetrahydropyridine results in decreased expression of NFE2L2A protein]] (PMID 32147576)
- the compound inhibits the reaction [Rosmarinic Acid promotes the reaction [1-Methyl-4-phenyl-1,2,3,6-tetrahydropyridine results in increased expression of PARK7 protein]] (PMID 32147576)
- the compound inhibits the reaction [Rosmarinic Acid promotes the reaction [1-Methyl-4-phenyl-1,2,3,6-tetrahydropyridine results in decreased expression of PTEN protein]] (PMID 32147576)
- the compound inhibits the reaction [Rosmarinic Acid inhibits the reaction [1-Methyl-4-phenyl-1,2,3,6-tetrahydropyridine results in decreased expression of TH protein]] (PMID 32147576)

Effects on cell and tissue processes:
- the compound inhibits the reaction [Rosmarinic Acid inhibits the reaction [[1-Methyl-4-phenyl-1,2,3,6-tetrahydropyridine affects glutathione biosynthetic process] which results in decreased abundance of Glutathione]], in Embryo, Nonmammalian (PMID 32147576)
- the compound inhibits the reaction [Rosmarinic Acid inhibits the reaction [[1-Methyl-4-phenyl-1,2,3,6-tetrahydropyridine affects lipid catabolic process] which results in increased abundance of Malondialdehyde]], in Embryo, Nonmammalian (PMID 32147576)
- the compound inhibits the reaction [Rosmarinic Acid inhibits the reaction [1-Methyl-4-phenyl-1,2,3,6-tetrahydropyridine results in decreased locomotion]], in Embryo, Nonmammalian (PMID 32147576)
- the compound inhibits the reaction [Rosmarinic Acid inhibits the reaction [[1-Methyl-4-phenyl-1,2,3,6-tetrahydropyridine results in decreased locomotion] which results in decreased swimming]], in Embryo, Nonmammalian (PMID 32147576)
- the compound inhibits the reaction [Rosmarinic Acid inhibits the reaction [1-Methyl-4-phenyl-1,2,3,6-tetrahydropyridine affects neuron cellular homeostasis]], in Embryo, Nonmammalian, Brain, Dopaminergic Neurons (PMID 32147576)
- the compound inhibits the reaction [Rosmarinic Acid inhibits the reaction [[1-Methyl-4-phenyl-1,2,3,6-tetrahydropyridine affects reactive oxygen species metabolic process] which results in increased abundance of Reactive Oxygen Species]], in Embryo, Nonmammalian, Intracellular Space (PMID 32147576)
- the compound inhibits the reaction [Rosmarinic Acid inhibits the reaction [1-Methyl-4-phenyl-1,2,3,6-tetrahydropyridine results in decreased swimming]], in Embryo, Nonmammalian (PMID 32147576)

Compound: brusatol (MeSH C020237)
